VPS11
Type: protein
Organism: Homo sapiens
Identifier: Q9H270
Protein name: Vacuolar protein sorting-associated protein 11 homolog

Curated causal relations that act on it:
1. Ub:E2 (complex: E2 conjugating enzyme, Ubiquitin) up-regulates the activity of VPS11 by ubiquitination.
  Evidence (PMID 34199813; Homo sapiens): The ubiquitination process is mediated sequentially by three classes of enzymes consisting of a Ub-activating enzyme E1, a Ub-conjugating enzyme E2, and a Ub ligase E3. Ub is first activated by E1 in an adenosine 5′-triphosphate (ATP)-dependent manner t